Enzyme: D-mannitol oxidase
EC 1.1.3.40
Class: Oxidoreductases > Acting on the CH-OH group of donors > With oxygen as acceptor
Systematic name: mannitol:oxygen oxidoreductase (cyclizing)
Also called: mannitol oxidase; D-arabitol oxidase

## Reaction
  D-mannitol + O2 = D-mannose + H2O2

## Reactions in KEGG
  Mannitol + Oxygen <=> D-Mannose + Hydrogen peroxide (R05698)

## Substrates
  D-mannitol; O2

## Products
  D-mannose; H2O2

## Comment
  Also catalyses the oxidation of D-arabinitol and, to a lesser extent, D-glucitol (sorbitol), whereas L-arabinitol is not a good substrate. The enzyme from the snails Helix aspersa and Arion ater is found in a specialised tubular organelle that has been termed the mannosome.

## History
  EC 1.1.3.40 created 2001

## References
  Vorhaben JE et al. Mannitol oxidase: partial purification and characterization of the membrane-bound enzyme from the snail Helix aspersa. Int J Biochem 18:337-44 (1986) PMID:3519307
  Malik Z et al. Assay and subcellular localization of H2O2 generating mannitol oxidase in the terrestrial slug Arion ater. J Exp Zool 242:9-15 (1987)
  Large AT et al. The association of mannitol oxidase with a distinct organelle in the digestive gland of the terrestrial slug Arion ater. Protoplasma 175:93-101 (1993)
  Lobo-da-Cunha A et al. Mannitol oxidase and polyol dehydrogenases in the digestive gland of gastropods:  Correlations with phylogeny and diet. PLoS One 13:e0193078 (2018) PMID:29529078
